Organism: Salmonella schwarzengrund (strain CVM19633)

Sub-pathway: L-glutamate and succinate from L-arginine
Step 1 of 5: Arginine N-succinyltransferase, gene astA (SeSA_A1399), UniProt B4TUC2, EC 2.3.1.109
  succinyl-CoA + L-arginine = N(2)-succinyl-L-arginine + CoA + H(+) [RHEA:15185]
  Function: Catalyzes the transfer of succinyl-CoA to arginine to produce N(2)-succinylarginine.
  Evidence for the pathway: by sequence model
Step 2 of 5: N-succinylarginine dihydrolase, gene astB (SeSA_A1401), UniProt B4TUC4, EC 3.5.3.23
  N(2)-succinyl-L-arginine + 2 H2O + 2 H(+) = N(2)-succinyl-L-ornithine + 2 NH4(+) + CO2 [RHEA:19533]
  Function: Catalyzes the hydrolysis of N(2)-succinylarginine into N(2)-succinylornithine, ammonia and CO(2).
  Evidence for the pathway: by sequence model
Step 4 of 5: N-succinylglutamate 5-semialdehyde dehydrogenase, gene astD (SeSA_A1400), UniProt B4TUC3, EC 1.2.1.71
  N-succinyl-L-glutamate 5-semialdehyde + NAD(+) + H2O = N-succinyl-L-glutamate + NADH + 2 H(+) [RHEA:10812]
  Evidence for the pathway: by sequence model
Step 5 of 5: Succinylglutamate desuccinylase, gene astE (SeSA_A1402), UniProt B4TUC5, EC 3.5.1.96
  N-succinyl-L-glutamate + H2O = L-glutamate + succinate [RHEA:15169]
  Cofactors: Zn(2+)
  Evidence for the pathway: by sequence model

Pathway: L-arginine degradation via AST pathway (amino-acid degradation) in Salmonella schwarzengrund (strain CVM19633).
